Pathway figure: Model of the maternal Radar signaling pathway mediating early steps of dorsoventral axis formation
Paper: Radar breaks the fog: Insights into dorsoventral patterning in zebrafish. Thomas P. Wilm, et al. Proc Natl Acad Sci U S A. 2003 Apr 15;100(8):4363-4365. PMC153558, F3
Automatic matches of the figure's words to Homo sapiens gene names (unchecked): SMAD1, SMAD5, BMP4, BMP7

Caption: Model of the maternal Radar signaling pathway mediating early steps of dorsoventral axis formation. Radar acts through the TGF-β type I receptor Alk8 and causes transcriptional activation of BMP2b and BMP4. The intracellular signal transducer, believed to be a member of the Smad1/5/8 protein family is not known (indicated in gray), although Smad5 may be excluded. Maternal Smad5 may transduce the signal of a hypothesized distinct maternal signaling pathway acting in parallel to Radar. Alk8 is also the receptor for zygotic BMP2b/7 signaling, and Smad5 transduces that signal, leading to the autoregulatory transcriptional activation of BMP2b/4/7.
